Organism: Shewanella putrefaciens CN-32
Source: RegPrecise 3
Regulator type: Transcription factor
Size: 9 genes in 4 operons
Method: comparative genomics reconstruction; positions are relative to the first gene's start codon

Regulated operons:
Operon guaB-guaA
  Site: TATAATCCCGCCGCAATATT at -58 (score 4.5)
  guaB (Sputcn32_2646): Inosine-5'-monophosphate dehydrogenase (EC 1.1.1.205)
  guaA (Sputcn32_2645): GMP synthase [glutamine-hydrolyzing] (EC 6.3.5.2)
Operon purE-purK
  Site: TATTATTCTGCGCCATGGTG at -113 (score 4.3)
  purE (Sputcn32_1041): Phosphoribosylaminoimidazole carboxylase catalytic subunit (EC 4.1.1.21)
  purK (Sputcn32_1040): Phosphoribosylaminoimidazole carboxylase ATPase subunit (EC 4.1.1.21)
Operon gcvT-gcvH-gcvP
  Site: TATAATTTCGCCGCATTTTA at -84 (score 5.6)
  gcvT (Sputcn32_3211): Aminomethyltransferase (glycine cleavage system T protein) (EC 2.1.2.10)
  gcvH (Sputcn32_3210): Glycine cleavage system H protein
  gcvP (Sputcn32_3209): Glycine dehydrogenase [decarboxylating] (glycine cleavage system P protein) (EC 1.4.4.2)
Operon purM-purN
  Site: TAGAATACCGCCGCATAAAA at -52 (score 5.6)
  purM (Sputcn32_1596): Phosphoribosylformylglycinamidine cyclo-ligase (EC 6.3.3.1)
  purN (Sputcn32_1595): Phosphoribosylglycinamide formyltransferase (EC 2.1.2.2)

Regulon: PUR regulon
Biological process: Purine metabolism
Regulator family: [Other]
Regulog: PUR - Shewanellaceae
